Curated chemical-gene interactions, Comparative Toxicogenomics Database
Organism: Pimephales promelas

Effects on cell and tissue processes:
- [N-(1,3-dimethylbutyl)-N'-phenyl-p-phenylenediamine quinone affects amino acid metabolic process] which results in decreased abundance of the compound, in Gills (PMID 37451416)

Compound: Cysteine (MeSH D003545)
